Organism: Methanosphaerula palustris (strain ATCC BAA-1556 / DSM 19958 / E1-9c)

Sub-pathway: dUMP from dCTP
Step 1 of 1: dCTP deaminase, dUMP-forming, gene dcd (Mpal_1302), UniProt B8GHN1, EC 3.5.4.30
  dCTP + 2 H2O = dUMP + NH4(+) + diphosphate [RHEA:19205]
  Evidence for the pathway: by sequence model

Pathway: dUMP biosynthesis (pyrimidine metabolism) in Methanosphaerula palustris (strain ATCC BAA-1556 / DSM 19958 / E1-9c).
